Pathway: triacylglycerol biosynthesis
Organism: Bos taurus (Bovine)

Class: Glycerolipid metabolism

Member: Diacylglycerol O-acyltransferase 2, gene DGAT2, UniProt Q70VZ8, EC 2.3.1.20, 2.3.1.76
  an acyl-CoA + a 1,2-diacyl-sn-glycerol => a triacyl-sn-glycerol + CoA [RHEA:10868]
  all-trans-retinol + an acyl-CoA => an all-trans-retinyl ester + CoA [RHEA:11488]
  2-(9Z-octadecenoyl)-glycerol + (9Z)-octadecenoyl-CoA => 1,2-di-(9Z-octadecenoyl)-sn-glycerol + CoA [RHEA:37911]
  1,2-di-(9Z-octadecenoyl)-sn-glycerol + (9Z)-octadecenoyl-CoA => 1,2,3-tri-(9Z-octadecenoyl)-glycerol + CoA [RHEA:38219]
  all-trans-retinol + hexadecanoyl-CoA => all-trans-retinyl hexadecanoate + CoA [RHEA:38175]
  1-O-(9Z-octadecenyl)-glycerol + (9Z)-octadecenoyl-CoA => 1-O-(9Z-octadecyl)-3-(9Z-octadecenoyl)-glycerol + CoA [RHEA:55340]
  1-(9Z-octadecenoyl)-glycerol + (9Z)-octadecenoyl-CoA => 1,2-di-(9Z-octadecenoyl)-glycerol + CoA [RHEA:37915]
  1,2-di-(9Z-octadecenoyl)-sn-glycerol + hexadecanoyl-CoA => 1,2-di-(9Z)-octadecenoyl-3-hexadecanoyl-sn-glycerol + CoA [RHEA:38163]
  1,3-di-(9Z-octadecenoyl)-glycerol + (9Z)-octadecenoyl-CoA => 1,2,3-tri-(9Z-octadecenoyl)-glycerol + CoA [RHEA:38435]
  2,3-di-(9Z)-octadecenoyl-sn-glycerol + (9Z)-octadecenoyl-CoA => 1,2,3-tri-(9Z-octadecenoyl)-glycerol + CoA [RHEA:38439]
  2-(9Z-octadecenoyl)-glycerol + hexadecanoyl-CoA => 1-hexadecanoyl-2-(9Z-octadecenoyl)-sn-glycerol + CoA [RHEA:38071]
  Regulation: Inhibited by niacin.
  Location: Endoplasmic reticulum membrane; Multi-pass membrane protein. Lipid droplet. Cytoplasm, perinuclear region
  Function: Essential acyltransferase that catalyzes the terminal and only committed step in triacylglycerol synthesis by using diacylglycerol and fatty acyl CoA as substrates. Required for synthesis and storage of intracellular triglycerides (By similarity). Probably plays a central role in cytosolic lipid accumulation. In liver, is primarily responsible for incorporating endogenously synthesized fatty acids into triglycerides (By similarity). Also functions as an acyl-CoA retinol acyltransferase (ARAT) (By similarity). Also able to use 1-monoalkylglycerol (1-MAkG) as an acyl acceptor for the synthesis of monoalkyl-monoacylglycerol (MAMAG) (By similarity).
Member: 2-acylglycerol O-acyltransferase 1, gene MOGAT1, UniProt Q70VZ7, EC 2.3.1.22
  a 2-acylglycerol + an acyl-CoA => a 1,2-diacylglycerol + CoA [RHEA:16741]
  2-(9Z-octadecenoyl)-glycerol + butanoyl-CoA => 1-butanoyl-2-(9Z-octadecenoyl)-glycerol + CoA [RHEA:77271]
  2-(9Z-octadecenoyl)-glycerol + octanoyl-CoA => 1-octanoyl-2-(9Z-octadecenoyl)-glycerol + CoA [RHEA:77539]
  2-(9Z-octadecenoyl)-glycerol + dodecanoyl-CoA => 1-dodecanoyl-2-(9Z-octadecenoyl)-glycerol + CoA [RHEA:77275]
  2-(9Z-octadecenoyl)-glycerol + tetradecanoyl-CoA => 1-tetradecanoyl-2-(9Z-octadecenoyl)-glycerol + CoA [RHEA:77279]
  2-(9Z-octadecenoyl)-glycerol + hexadecanoyl-CoA => 1-hexadecanoyl-2-(9Z-octadecenoyl)-glycerol + CoA [RHEA:77283]
  2-(9Z-octadecenoyl)-glycerol + octadecanoyl-CoA => 1-octadecanoyl-2-(9Z-octadecenoyl)-glycerol + CoA [RHEA:77287]
  eicosanoyl-CoA + 2-(9Z-octadecenoyl)-glycerol => 1-eicosanoyl-2-(9Z-octadecenoyl)-glycerol + CoA [RHEA:77543]
  2-(9Z-octadecenoyl)-glycerol + (9Z)-octadecenoyl-CoA => 1,2-di-(9Z-octadecenoyl)-glycerol + CoA [RHEA:39951]
  2-(9Z-octadecenoyl)-glycerol + (9Z,12Z)-octadecadienoyl-CoA => 1-(9Z,12Z-octadecadienoyl)-2-(9Z-octadecenoyl)-glycerol + CoA [RHEA:77291]
  2-(9Z-octadecenoyl)-glycerol + (5Z,8Z,11Z,14Z)-eicosatetraenoyl-CoA => 1-(5Z,8Z,11Z,14Z-eicosatetraenoyl)-2-(9Z-octadecenoyl)-glycerol + CoA [RHEA:77547]
  a 2-acylglycerol + an acyl-CoA => a 1,2-diacyl-sn-glycerol + CoA [RHEA:32947]
  a 2-acylglycerol + an acyl-CoA => a 2,3-diacyl-sn-glycerol + CoA [RHEA:38467]
  a 1-acylglycerol + an acyl-CoA => a 1,2-diacylglycerol + CoA [RHEA:39943]
  1-dodecanoylglycerol + (9Z)-octadecenoyl-CoA => 1-dodecanoyl-2-(9Z-octadecenoyl)-glycerol + CoA [RHEA:38115]
  1-tetradecanoylglycerol + (9Z)-octadecenoyl-CoA => 1-tetradecanoyl-2-(9Z-octadecenoyl)-glycerol + CoA [RHEA:38119]
  1-hexadecanoylglycerol + (9Z)-octadecenoyl-CoA => 1-hexadecanoyl-2-(9Z-octadecenoyl)-glycerol + CoA [RHEA:38123]
  1-(9Z-octadecenoyl)-glycerol + (9Z)-octadecenoyl-CoA => 1,2-di-(9Z-octadecenoyl)-glycerol + CoA [RHEA:37915]
  1-(9Z,12Z-octadecadienoyl)-glycerol + (9Z)-octadecenoyl-CoA => 1-(9Z,12Z-octadecadienoyl)-2-(9Z-octadecenoyl)-glycerol + CoA [RHEA:38131]
  1-(9Z,12Z,15Z-octadecatrienoyl)-glycerol + (9Z)-octadecenoyl-CoA => 1-(9Z,12Z,15Z-octadecatrienoyl)-2-(9Z-octadecenoyl)-glycerol + CoA [RHEA:38135]
  1-(5Z,8Z,11Z,14Z-eicosatetraenoyl)-glycerol + (9Z)-octadecenoyl-CoA => 1-(5Z,8Z,11Z,14Z-eicosatetraenoyl)-2-(9Z-octadecenoyl)-glycerol + CoA [RHEA:38139]
  a 1-acylglycerol + an acyl-CoA => a 1,3-diacylglycerol + CoA [RHEA:77571]
  1-dodecanoylglycerol + (9Z)-octadecenoyl-CoA => 1-dodecanoyl-3-(9Z-octadecenoyl)-glycerol + CoA [RHEA:77587]
  1-hexadecanoylglycerol + (9Z)-octadecenoyl-CoA => 1-(9Z-octadecenoyl)-3-hexadecanoylglycerol + CoA [RHEA:77563]
  1-octadecanoylglycerol + (9Z)-octadecenoyl-CoA => 1-octadecanoyl-3-(9Z-octadecenoyl)-glycerol + CoA [RHEA:77583]
  1-(9Z-octadecenoyl)-sn-glycerol + (9Z)-octadecenoyl-CoA => 1,3-di-(9Z-octadecenoyl)-glycerol + CoA [RHEA:77267]
  1-(9Z,12Z-octadecadienoyl)-glycerol + (9Z)-octadecenoyl-CoA => 1-(9Z-octadecenoyl)-3-(9Z,12Z-octadecadienoyl)-glycerol + CoA [RHEA:77591]
  1-(9Z,12Z,15Z-octadecatrienoyl)-glycerol + (9Z)-octadecenoyl-CoA => 1-(9Z,12Z,15Z-octadecatrienoyl)-3-(9Z-octadecenoyl)-glycerol + CoA [RHEA:77595]
  a 1-acyl-sn-glycerol + an acyl-CoA => a 1,3-diacyl-sn-glycerol + CoA [RHEA:77559]
  a 3-acyl-sn-glycerol + an acyl-CoA => a 1,3-diacyl-sn-glycerol + CoA [RHEA:77555]
  3-octadecanoyl-sn-glycerol + (9Z)-octadecenoyl-CoA => 1-(9Z-octadecenoyl)-3-octadecanoyl-sn-glycerol + CoA [RHEA:77551]
  Location: Endoplasmic reticulum membrane; Multi-pass membrane protein
  Evidence for the pathway: by similarity
Member: Solute carrier family 25 member 35, gene SLC25A35, UniProt Q58DS3
  phosphoenolpyruvate(out) = phosphoenolpyruvate(in) [RHEA:87311]
  a dicarboxylate(in) + sulfate(out) = a dicarboxylate(out) + sulfate(in) [RHEA:76595]
  Location: Mitochondrion inner membrane; Multi-pass membrane protein
  Evidence for the pathway: by similarity
